Organism: Azoarcus olearius

Member: 2-dehydro-3-deoxyphosphooctonate aldolase, gene kdsA (azo2145), UniProt A1K7F7, EC 2.5.1.55
  D-arabinose 5-phosphate + phosphoenolpyruvate + H2O = 3-deoxy-alpha-D-manno-2-octulosonate-8-phosphate + phosphate [RHEA:14053]
  Location: Cytoplasm
  Evidence for the pathway: by sequence model
Member: 3-deoxy-manno-octulosonate cytidylyltransferase, gene kdsB (azo1472), UniProt A1K5I4, EC 2.7.7.38
  3-deoxy-alpha-D-manno-oct-2-ulosonate + CTP = CMP-3-deoxy-beta-D-manno-octulosonate + diphosphate [RHEA:23448]
  Location: Cytoplasm
  Function: Activates KDO (a required 8-carbon sugar) for incorporation into bacterial lipopolysaccharide in Gram-negative bacteria.
  Evidence for the pathway: by sequence model

Pathway: lipopolysaccharide biosynthesis (bacterial outer membrane biogenesis) in Azoarcus olearius.
